MNXR168714: reaction in the MetaNetX namespace

Reaction: N-hexadecanoylsphing-4-enine (MNXM1371309) + H(+) (MNXM1) + phosphocholine (MNXM229) = N-(hexadecanoyl)-sphing-4-enine-1-phosphocholine (MNXM82252) + H2O (WATER)
Mass and charge balanced.
Compounds:
- N-hexadecanoylsphing-4-enine (MNXM1371309; chebi:72959), C34H67NO3, charge 0, SMILES CCCCCCCCCCCCC/C=C/[C@@H](O)[C@H](CO)NC(=O)CCCCCCCCCCCCCCC
- H(+) (MNXM1; mnx:PROTON), H, charge 1, SMILES [H+]
- phosphocholine (MNXM229; chebi:295975), C5H13NO4P, charge -1, SMILES C[N+](C)(C)CCOP(=O)([O-])[O-]
- N-(hexadecanoyl)-sphing-4-enine-1-phosphocholine (MNXM82252; chebi:78646), C39H79N2O6P, charge 0, SMILES CCCCCCCCCCCCC/C=C/[C@@H](O)[C@H](COP(=O)([O-])OCC[N+](C)(C)C)NC(=O)CCCCCCCCCCCCCCC
- H2O (WATER; mnx:WATER), H2O, charge 0, SMILES [H]O[H]

The same reaction in each source database:
- Rhea 45644: N-(hexadecanoyl)-sphing-4-enine-1-phosphocholine + H2O = N-hexadecanoylsphing-4-enine + phosphocholine + H(+)
